Automatic matches of the figure's words to Homo sapiens gene names (unchecked): CRLF2, CD40, STAT3, CD86, CD28

Caption: CD86 expression of acute B‐cell lymphoblastic leukemia cells. In half of the acute B‐cell lymphoblastic leukemia cases, blasts express CD86 on their surface. In cases with CRLF2 overexpression, the constitutive JAK–STAT signaling pathway and, in other cases, the active CD40 pathway can induce CD86 expression on leukemia cells. Furthermore, it has been demonstrated that specific treatments, such as Ara‐C, can also induce CD86 expression via NF‐kB activation. CD86 may inhibit the activation of the effector T cells by CTLA‐4 binding or the activation of Tregs via CD28. Ara‐C, cytosine arabinoside; CRLF2, cytokine receptor‐like factor 2; ROS, reactive oxygen species
Paper: CD86, the double agent: Significance of CD86 expression in B‐cell malignancies. Gábor Barna, et al. Int J Cancer. 2025 Jul 10;157(9). PMC12407040, F3
Pathway figure: CD86 expression of acute B‐cell lymphoblastic leukemia cells
